Automatic matches of the figure's words to Homo sapiens gene names (unchecked): CYP7A1, CYP8B1, MICE
Automatic matches of the figure's words to Mus musculus gene names (unchecked): Cyp7a1, Cyp8b1, Bmca

Caption: In the classic bile acid synthesis pathway, cholesterol is converted to cholic acid (CA, 3α, 7α, 12α) and chenodeoxycholic acid (CDCA, 3α, 7α) CYP7A1 is the rate-limiting enzyme and CYP8B1 catalyzes the synthesis of CA. In mouse liver, CDCA is converted to α-muricholic acid (α-MCA, 3α, 6β, 7α) and β-MCA (3α, 6β, 7β) Most bile acids in mice are taurine (T)-conjugated and secreted into bile. In the intestine, gut bacteria de-conjugate bile acids and then remove the 7α-hydroxyl group from CA and CDCA to form secondary bile acids deoxycholic acid (DCA, 3α, 12α) and lithocholic acid (LCA, 3α), respectively. T-α-MCA and T-β-MCA are converted to T-hyodeoxycholic acid (THDCA, 3α, 6α), T-ursodeoxycholic acid (TUDCA, 3α, 7β), T-hyocholic acid (THCA, 3α, 6α, 7α) and T-murideoxycholic acid (TMDCA, 3α, 6β). These secondary bile acids are reabsorbed and circulated to liver to contribute to the bile acid pool. Secondary bile acids ω-MCA (3α, 6α, 7β) and LCA are excreted into feces.
Paper: Bile acid signaling in lipid metabolism: Metabolomic and lipidomic analysis of lipid and bile acid markers linked to anti-obesity and anti-diabetes in mice. Yunpeng Qi, et al. Biochim Biophys Acta. ;1851(1):19-29. PMC4219936, F1
Pathway figure: Bile acid signaling in lipid metabolism: Metabolomic and lipidomic analysis of lipid and bile acid markers linked to anti-obesity and anti-diabetes in mice
